# ACE
Organism: Homo sapiens
Protein name: Angiotensin-converting enzyme

Receptors in cell-cell communication lists:
1. BDKRB2 (B2 bradykinin receptor): listed by Baccin 2019 (via LIANA), CellTalkDB, ConnectomeDB2025, EMBRACE (via LIANA), LIANA consensus, LRdb, NicheNet v2, OmniPath ligrecextra, Ramilowski 2015, connectomeDB2020, iTALK; plasma membrane; secreted ligand; literature supported; PMID 10748135, 17077303
2. AGTR2 (Type-2 angiotensin II receptor): listed by Baccin 2019 (via LIANA), CellTalkDB, LIANA consensus, LRdb, NicheNet v2, OmniPath ligrecextra, Ramilowski 2015, iTALK; literature supported; PMID 26198319, 32196115, 11459796